MNXR135445: reaction in the MetaNetX namespace

Reaction: hexadecanoyl-CoA (MNXM1106160) = CoA (MNXM727276)
Not balanced or not checked.
EC numbers: 2.3.-.-

The same reaction in each source database:
- ModelSEED rxn06998: Palmitoyl-CoA = CoA
